luteolin glycosides biosynthesis

Organisms with evidence: Catharanthus roseus, Citrus maxima, Petroselinum crispum
Source: MetaCyc

Steps:
1. UDP-α-D-glucose + luteolin => luteolin 7-O-β-D-glucoside + UDP (EC 2.4.1.81; FLAVONE-7-O-BETA-GLUCOSYLTRANSFERASE-RXN)
   enzyme: luteolin 7-O-β-glucosyltransferase, gene not recorded
2. UDP-β-L-rhamnose + luteolin 7-O-β-D-glucoside => luteolin 7-O-neohesperidoside + UDP + H+ (EC 2.4.1.236; RXN-5004)
   enzyme: luteolin-7-O-glucoside 2''-O-β-L-rhamnosyltransferase, gene not recorded
3. UDP-α-D-glucose + luteolin 7-O-β-D-glucoside => luteolin-7-O-gentiobioside + UDP + H+ (EC 2.4.1.-; RXN-13801)
   enzyme: luteolin-7-O-glucoside 1,6-glucosyltransferase [Catharanthus roseus], encoded by UGT3 (C5NN14); activated by (-)-methyl jasmonate
   enzyme: luteolin-7-O-glucoside 1,6-glucosyltransferase, gene not recorded (protein curcumin glucoside 1,6-glucosyltransferase); activated by (-)-methyl jasmonate
   follows step 1

Genes (1): UGT3

Identifier: PWY-6239
Pathway class: Flavone Biosynthesis
Expected taxonomic range: Viridiplantae
References: PMID 1939145, 17977562, 11130659, 15543940, 16137727, 19561332, 17940060, 10924197, 16732514, 5058406, 11402179

Summary:
Flavonoids are widely distributed in the plant kingdom. Flavonoids are a highly diverse class of plant secondary metabolites (with about 9000 compounds identified so far [PMID 16137727]) derived from the phenylpropanoid pathway. Based on core structures and chemical modifications flavonoids are classified as chalcones, aurones, flavonols, flavones, flavanones, isoflavones and anthocyanins. Flavonoids serve as pigments (red and purple anthocyanin pigments), act as signals for pollinators and other organisms, participate in plant hormone signaling, facilitate pollen-tube growth, protect plants from UV-B radiation, and function as phytoalexins [PMID 11130659], [PMID 10924197], [PMID 11402179].

Flavone and flavonol-O-glycosides make up one of the largest classes of flavonoid constituents with over 2000 known structures. Although β-D-glucopyranose [PMID 5058406] and β-L-rhamnopyranose [PMID 1939145] are the most frequent O-glycoside conjugates found on flavones and flavonols, the presence of arabinose, xylose, and glucuronic acid has also been reported. The formation of luteolin-7-O-gentiobioside from luteolin 7-O-β-D-glucoside catalyzed by a flavonoid 1,6-glucosyltransferase isolated from cultured cells of Catharanthus roseus [PMID 19561332] [PMID 17940060] further extends the structural complexity of luteolin glycosides occurring in plants.

Luteolin and glycosidic derivatives thereof belong to the more common flavones found in plants. Several potential functions have been ascribed to luteolin and its glycosides. In humans these compounds have been shown to exhibit anti-oxidant [PMID 15543940], [PMID 16732514], and anti-inflammatory activities [PMID 17977562].
